Caption: ER quality control (ERQC) pathways. In the ER specialized protein quality control (ERQC) pathways assist the synthesis, folding and maturation of proteins destined for secretion or insertion into the cell membrane. ER-synthesized proteins emerge from ER-bound ribosomes and reach their native structure, guided by ER-resident chaperones, such as CNX, CRT and BiP. Proteins that fold correctly transit to the Golgi stacks to complete their maturation and are then delivered to their final destination. Proteins that are unable to reach their native conformation, designated as “terminally misfolded,” are eliminated to counter potential proteo-toxicity. The main degradation system in the ER is the ER-associated degradation (ERAD) pathway. In this pathway, misfolded ERAD substrates are recognized by specialized ER lectins and dislocated from the ER to the cytosol by dedicated ERAD dislocation complexes (dislocons). In concomitance with the dislocation reaction, ubiquitinating enzymes attach ubiquitin moieties to the aberrant polypeptide chains as a signal for proteasomal recognition. Once in the cytosol, polyubiquitinated ERAD substrates are detected by the proteasome and degraded. Hence, basal ERQC activities cooperate to finely tune the balance between protein production and clearance. When the ERAD/proteasome system is engulfed and/or proteins form intracellular aggregates, autophagy may be activated as an alternative degradation system. Mutations that hamper the achievement of a proper protein structure can produce an excess of misfolded proteins in the ER, which exhausts the basal ERQC capacities generating ER stress. Under these conditions, BiP detects the excess of misfolded proteins and initiates the unfolded protein response (UPR) cascade, which is mediated by the PERK, IRE1, and ATF6 signaling pathways. The final goal of the UPR is to reduce the amount of misfolded proteins in the ER and re-establish ER-homeostasis. PERK (via phosphorylation of the translation initiation factor eIF2α) attenuates global protein synthesis. Concomitantly, activated IRE1/XBP1 and ATF6 pathways upregulate ERAD, ER-chaperones and autophagy genes, and genes associated with amino acid and lipid metabolism. If the ER stress cannot be resolved, the UPR itself can drive cells to apoptosis.
Paper: Endoplasmic Reticulum Protein Quality Control Failure in Myelin Disorders. Vera G. Volpi, et al. Front Mol Neurosci. 2016;9:162. PMC5209374, Figure 1
Pathway figure: ER quality control (ERQC) pathways
